Guanosine Diphosphate Fucose
Homo sapiens, Comparative Toxicogenomics Database, MeSH D006154

Effects on cell and tissue processes:
- [sodium arsenite affects guanosine metabolic process] which results in increased abundance of Guanosine Diphosphate Fucose, in Hep G2 Cells (PMID 38734222)
- [Zoledronic Acid affects regulation of cellular metabolic process] which results in decreased abundance of Guanosine Diphosphate Fucose, in Kidney Tubules, Proximal, Epithelial Cells, Cell Line (PMID 28871336)
